Organism: Aspergillus terreus (strain NIH 2624 / FGSC A1156)

Member: NADH-cytochrome b5 reductase 1, gene cbr1, UniProt Q0CY37, EC 1.6.2.2
  2 Fe(III)-[cytochrome b5] + NADH = 2 Fe(II)-[cytochrome b5] + NAD(+) + H(+) [RHEA:46680]
  2 Fe(3+)-[Dph3] + NADH => 2 Fe(2+)-[Dph3] + NAD(+) + H(+) [RHEA:71231]
  Cofactors: FAD
  Location: Mitochondrion outer membrane; Single-pass membrane protein
  Evidence for the pathway: by similarity

Pathway: peptidyl-diphthamide biosynthesis (protein modification) in Aspergillus terreus (strain NIH 2624 / FGSC A1156).
